ATP5H: innate immunity interactions
Curated in InnateDB. Organism: Homo sapiens.

ADRB2 interacts with ATP5H (physical association). affinity chromatography technology, epithelial cell, embryonic kidney cell line, PMID 23798571
APP interacts with ATP5H (physical association). protein array, PMID 21832049
EGR1 interacts with ATP5H (physical association; ATP5H dna). chromatin immunoprecipitation assay, prostate cancer cell line, PMID 19032775